Organism: Psychromonas ingrahamii (strain DSM 17664 / CCUG 51855 / 37)

Member: Bifunctional protein GlmU, gene glmU (Ping_3204), UniProt A1SZH6, EC 2.7.7.23, 2.3.1.157
  alpha-D-glucosamine 1-phosphate + acetyl-CoA = N-acetyl-alpha-D-glucosamine 1-phosphate + CoA + H(+) [RHEA:13725]
  N-acetyl-alpha-D-glucosamine 1-phosphate + UTP + H(+) = UDP-N-acetyl-alpha-D-glucosamine + diphosphate [RHEA:13509]
  Cofactors: Mg(2+)
  Location: Cytoplasm
  Function: Catalyzes the last two sequential reactions in the de novo biosynthetic pathway for UDP-N-acetylglucosamine (UDP-GlcNAc). The C-terminal domain catalyzes the transfer of acetyl group from acetyl coenzyme A to glucosamine-1-phosphate (GlcN-1-P) to produce N-acetylglucosamine-1-phosphate (GlcNAc-1-P), which is converted into UDP-GlcNAc by the transfer of uridine 5-monophosphate (from uridine 5-triphosphate), a reaction catalyzed by the N-terminal domain.
  Evidence for the pathway: by sequence model
Member: Lipid-A-disaccharide synthase, gene lpxB (Ping_2963), UniProt A1SYV0, EC 2.4.1.182
  a lipid X + a UDP-2-N,3-O-bis[(3R)-3-hydroxyacyl]-alpha-D-glucosamine = a lipid A disaccharide + UDP + H(+) [RHEA:67828]
  Evidence for the pathway: by sequence model
Member: UDP-3-O-acylglucosamine N-acyltransferase, gene lpxD (Ping_2966), UniProt A1SYV3, EC 2.3.1.191
  a UDP-3-O-[(3R)-3-hydroxyacyl]-alpha-D-glucosamine + a (3R)-hydroxyacyl-[ACP] = a UDP-2-N,3-O-bis[(3R)-3-hydroxyacyl]-alpha-D-glucosamine + holo-[ACP] + H(+) [RHEA:53836]
  Function: Catalyzes the N-acylation of UDP-3-O-acylglucosamine using 3-hydroxyacyl-ACP as the acyl donor. Is involved in the biosynthesis of lipid A, a phosphorylated glycolipid that anchors the lipopolysaccharide to the outer membrane of the cell.
  Evidence for the pathway: by sequence model

Pathway: LPS lipid A biosynthesis (bacterial outer membrane biogenesis) in Psychromonas ingrahamii (strain DSM 17664 / CCUG 51855 / 37).
